# RRM2
Type: protein
Organism: Homo sapiens
Identifier: P31350
Protein name: Ribonucleoside-diphosphate reductase subunit M2

Curated causal relations that act on it:
YAP/TAZ (protein family) increases the expression of RRM2 by transcriptional regulation (indirect).
  Evidence (PMID 30224758): By gene expression, exogenous YAP turns on its targets, but not in cells treated with JQ1 or depleted of BET-proteins (Fig. 3b and Supplementary Fig. 3e), indicating that BRD4 operates downstream of YAP/TAZ.

YAP1 (Transcriptional coactivator YAP1) increases the expression of RRM2 by transcriptional regulation (indirect).
  Evidence (PMID 30224758; MCF-10A cell): By gene expression, exogenous YAP turns on its targets, but not in cells treated with JQ1 or depleted of BET-proteins (Fig. 3b and Supplementary Fig. 3e), indicating that BRD4 operates downstream of YAP/TAZ.

(2R,3S,4S,5R)-2-(6-amino-2-fluoro-9-purinyl)-5-(hydroxymethyl)oxolane-3,4-diol (chemical) down-regulates the activity of RRM2 by chemical inhibition.
  Evidence (PMID 7048062; in vitro): In vitro biological activity of 9-beta-D-arabinofuranosyl-2-fluoroadenine and the biochemical actions of its triphosphate on DNA polymerases and ribonucleotide reductase from HeLa cells. 2-F-araATP was a potent inhibitor of ribonucleotide reductase

clofarabine (chemical) down-regulates the activity of RRM2 by chemical inhibition.
  Evidence (PMID 1707752; Homo sapiens, K-562 cell): Effects of 2-Chloro-9-(2-deoxy-2-fluoro-β-d-arabinofuranosyl)adenine on K562 Cellular Metabolism and the Inhibition of Human Ribonucleotide Reductase and DNA Polymerases by Its 5′-Triphosphate

gemcitabine (chemical) down-regulates the activity of RRM2 by chemical inhibition.
  Evidence (PMID 2233693; in vitro): Direct assays of partially purified ribonucleoside diphosphate reductase (EC 1.17.4.1) demonstrated 50% inhibition by 4 microM dFdC 5'-diphosphate; dFdC 5'-triphosphate was much less inhibitory. We conclude that dFdC 5'-diphosphate acts as an inhibitor of ribonucleoside diphosphate reductase.

hydroxyurea (chemical) down-regulates the activity of RRM2 by chemical inhibition.
  Evidence (PMID 14583450; Homo sapiens): In PC3 cells, hydroxyurea inhibited hRRM2 and resulted in increased sensitivity to UV irradiation.

CDK1 (Cyclin-dependent kinase 1) down-regulates RRM2 by phosphorylation at Thr33 (SLVDKENtPPALSGT).
  Evidence (PMID 22632967; Homo sapiens): We found that, during g2, following cdk-mediated phosphorylation of thr33, rrm2 is degraded via scf(cyclin f) to maintain balanced dntp pools and genome stability.

CDK1 (Cyclin-dependent kinase 1) acts, with unknown effect, on RRM2 by phosphorylation at Ser20 (DPQQLQLsPLKGLSL).
  Evidence (PMID 9990288; Homo sapiens): Ribonucleotide reductase r2 protein is phosphorylated at serine-20 by p34cdc2 kinase. comparison of ribonucleotide reductase activities between wild type and mutated forms of the r2 proteins suggested that mutation at serine-20 did not significantly affect enzyme activity.